Left side:
- N(6)-hydroxy-L-lysine [N6-hydroxy-L-lysine zwitterion]: CHEBI:57820; formula C6H14N2O3, charge 0; SMILES [NH3+][C@@H](CCCCNO)C(=O)[O-]
- L-glutamate [L-glutamate(1−)]: CHEBI:29985; formula C5H8NO4, charge -1; SMILES [NH3+][C@@H](CCC(=O)[O-])C(=O)[O-]
- ATP [ATP(4−)]: CHEBI:30616; formula C10H12N5O13P3, charge -4; SMILES Nc1ncnc2c1ncn2[C@@H]1O[C@H](COP(=O)([O-])OP(=O)([O-])OP(=O)([O-])[O-])[C@@H](O)[C@H]1O
Right side:
- O-glutamyl-N(6)-hydroxy-L-lysine [O-glutamyl-N6-hydroxy-L-lysine zwitterion]: CHEBI:195216; formula C11H21N3O6, charge 0; SMILES [NH3+][C@@H](CCCCNOC(=O)[C@@H]([NH3+])CCC(=O)[O-])C(=O)[O-]
- AMP [adenosine 5'-monophosphate(2−)]: CHEBI:456215; formula C10H12N5O7P, charge -2; SMILES Nc1ncnc2c1ncn2[C@@H]1O[C@H](COP(=O)([O-])[O-])[C@@H](O)[C@H]1O
- diphosphate [diphosphate(3−)]: CHEBI:33019; formula HO7P2, charge -3; SMILES O=P([O-])([O-])OP(=O)([O-])O
Reaction SMILES (left to right): [NH3+][C@@H](CCCCNO)C(=O)[O-].[NH3+][C@@H](CCC(=O)[O-])C(=O)[O-].NC1=NC=NC2=C1N=CN2[C@@H]1O[C@H](COP(=O)([O-])OP(=O)([O-])OP(=O)([O-])[O-])[C@@H](O)[C@H]1O>>[NH3+][C@@H](CCCCNOC(=O)[C@@H]([NH3+])CCC(=O)[O-])C(=O)[O-].NC1=NC=NC2=C1N=CN2[C@@H]1O[C@H](COP(=O)([O-])[O-])[C@@H](O)[C@H]1O.O=P([O-])([O-])OP(=O)([O-])O
Status: approved, chemically balanced.

Enzymes curated in Swiss-Prot (1 proteins, 1 organisms):
- Streptomyces candidus: pyrN, Hydroxylysine--glutamate ligase / hydrazine synthase PyrN (A0A516ELE7; physiological direction left-to-right; experimental; PMID:34893622)

Literature: PMID:34893622

These participants make up RHEA:76395: N(6)-hydroxy-L-lysine + L-glutamate + ATP = O-glutamyl-N(6)-hydroxy-L-lysine + AMP + diphosphate
